GDP-mannose 4,6 dehydratase (GMDS, UniProt O60547)

Organism: Homo sapiens
Cofactors: NADP
EC: 4.2.1.47

Function:
Catalyzes the conversion of GDP-D-mannose to GDP-4-dehydro-6-deoxy-D-mannose.

Reactions catalysed:
Guanosine diphosphate mannose => GDP-4-Dehydro-6-deoxy-D-mannose + Water